# 2-dehydro-3,6-dideoxy-6-sulfo-D-galactonate (2S)-3-sulfolactaldehyde-lyase (pyruvate-forming)
KEGG reaction R13606

Equation:
2-Dehydro-3,6-dideoxy-6-sulfo-D-galactonate <=> (2S)-3-Sulfolactaldehyde + Pyruvate

Enzymes:
- 2-dehydro-3,6-dideoxy-6-sulfo-D-galactonate aldolase (EC 4.1.2.67)

Orthologs:
- 2-dehydro-3,6-dideoxy-6-sulfo-D-galactonate aldolase (sfcE, K28733)
